MNXR119507: L-2-hydroxycarboxylate dehydrogenase [NAD(P)(+)]

Reaction: NAD(P) (MNXM137) + a (2S)-2-hydroxycarboxylate (MNXM732790) = NAD(P)H (MNXM162231) + a 2-oxo acid
Not balanced or not checked.
Compounds:
- NAD(P) (MNXM137; metacycM:NAD-P-OR-NOP), C21H25N7O14P2*, charge -1, SMILES [*]O[C@@H]1[C@H](O)[C@@H](COP(=O)([O-])OP(=O)([O-])OC[C@H]2O[C@@H]([N+]3=CC=CC(C(N)=O)=C3)[C@H](O)[C@@H]2O)O[C@H]1N1C=NC2=C(N)N=CN=C21
- a (2S)-2-hydroxycarboxylate (MNXM732790; chebi:58123), C2H2O3*, charge -1, SMILES [*][C@H](O)C(=O)[O-]
- NAD(P)H (MNXM162231; metacycM:NADH-P-OR-NOP), C21H26N7O14P2*, charge -2, SMILES [*]O[C@@H]1[C@H](O)[C@@H](COP(=O)([O-])OP(=O)([O-])OC[C@H]2O[C@@H](N3C=CCC(C(N)=O)=C3)[C@H](O)[C@@H]2O)O[C@H]1N1C=NC2=C1N=CN=C2N
- a 2-oxo acid (named as in the source reaction)
EC numbers: 1.1.1.375 (L-2-hydroxycarboxylate dehydrogenase [NAD(P)(+)])

The same reaction in each source database:
- MetaCyc RXN-15632: a (2S)-2-hydroxycarboxylate + NAD(P)+ = a 2-oxo carboxylate + NAD(P)H + H+
